Reaction: 2-oxoglutarate + Aromatic amino acid = Aromatic oxo acid + L-glutamate
Not balanced or not checked.
Compounds:
- 2-oxoglutarate (MNXM1368744; chebi:16810), C5H4O5, charge -2, SMILES O=C([O-])CCC(=O)C(=O)[O-]
- Aromatic amino acid (MNXM735840; keggC:C01021), C3H6NO2*, charge 0, SMILES [*]C[C@H](N)C(=O)O
- Aromatic oxo acid (MNXM730325; seedM:cpd00716), C3H2O3*, charge -1, SMILES [*]CC(=O)C(=O)[O-]
- L-glutamate (MNXM741173; chebi:29985), C5H8NO4, charge -1, SMILES [NH3+][C@@H](CCC(=O)[O-])C(=O)[O-]

The same reaction in each source database:
- ModelSEED: 2-Oxoglutarate + Aromatic amino acid = L-Glutamate + Aromatic oxo acid

Names: Aromatic-amino-acid:2-oxoglutarate aminotransferase; R03120; aromatic-amino-acid transaminase
EC numbers: 2.6.1.57 (aromatic-amino-acid transaminase)
Source identifiers: ModelSEED rxn02236
MetaNetX MNXR148018
